Receptor for hyaluronic acid mediated motility (gene rhamm, UniProt Q8SPM2, BMDBP02231)

Organism: Bos taurus
Type: enzyme
General function: Involved in receptor activity

Associated metabolites:
Hyaluronic acid; Hyaluronan